Enzyme: mbk-2
Organism: Caenorhabditis elegans
Source: iPTMnet
Note: the organism is that of the substrates

Substrates (phosphorylation sites) (6):
- mbk-2 (Dual specificity tyrosine-phosphorylation-regulated kinase mbk-2): Y621 (UniProt); PMID 19879842
- meg-1 (Protein meg-1): S574 (RLIMS-P); S574 (UniProt); PMID 25535836
- meg-3 (uncharacterized protein): S582 (RLIMS-P); T541 (RLIMS-P); T605 (RLIMS-P); PMID 25535836
- mei-1 (Meiotic spindle formation protein mei-1): S92 (UniProt); PMID 16338136
- mex-5 (Zinc finger protein mex-5): T186 (UniProt); PMID 18199581
- oma-1 (CCCH-type zinc finger protein oma-1): S302 (UniProt); T239 (UniProt); PMID 16289132
